Data on one enzyme class from the literature (BRENDA) (part 11 of 11)
Reaction: 2 L-ascorbate +

Enzyme: EC 1.11.1.11: L-ascorbate peroxidase.
Names used:
- Am-pAPX1; Avicennia marina [Kavitha 2008]
- APEX2; Glycine max [Hwang 2016, Chen 2015b]
- APOX; Riccia fluitans [Burritt 2008]
- APX; Nicotiana tabacum, Saccharum officinarum, Saccharomyces cerevisiae, Glycine max, Stylosanthes guianensis, Hordeum vulgare, Solanum pennellii, Embryophyta, Gossypium hirsutum, Populus simonii x Populus pyramidalis, Brassica napus, Euglena gracilis, Dunaliella salina, Pallavicinia lyellii, Leishmania donovani, Jatropha curcas, Trypanosoma cruzi, Musa acuminata, Oryza sativa, Dicranum scoparium, Cucumis metulifer, Arabidopsis thaliana, Cyanidioschyzon merolae, Musa x paradisiaca, Pisum sativum, Rhus chinensis, Leptomonas seymouri, Blastochritidia sp. P57, Crithidia thermophila, Novymonas esmeraldas, Rhynchopus humris, Oryza sativa Japonica Group, Chlamydomonas reinhardtii, Populus trichocarpa, Physcomitrium patens [Kitajima 2008b, Chagas 2008, Meharenna 2008, Badyal 2008, Zhou 2009, Xu 2008, Najami 2008, Kitajima 2008c, Qin 2008, Hu 2009, Liu 2010, Ishikawa 2010, Haghjou 2009, Sajitha Rajan 2010, Kumar 2014, Chen 2015a, Chen 2015b, Hugo 2017, Xiao 2021, Hartmann 2019, Onele 2021, Denli 2020, Kaur 2021, Hitomi 2020, Yadav 2019]
- APX; further papers [Turner 2018, Ma 2019, Skodova-Sverakova 2020, Ma 2021, Wu 2019]
- APX 1; Oryza sativa [Sharma 2004]
- APX 2; Oryza sativa [Sharma 2004]
- APX1; Arabidopsis thaliana, Solanum lycopersicum, Gossypium hirsutum, Eleusine coracana, Oryza sativa Japonica Group, Jatropha curcas, Panax ginseng, Pisum sativum, Camellia sinensis, Chlamydomonas reinhardtii [Koussevitzky 2008, Najami 2008, Qin 2008, Maruta 2012, Bhatt 2013, Singh 2014, Zhang 2015, Sukweenadhi 2017, Turner 2018, Li 2020, Ma 2021, Wu 2019]
- APX1 (isoform); Hordeum vulgare [Bonsager 2010]
- APX2; Solanum lycopersicum, Gossypium hirsutum, Panax ginseng, Oryza sativa Japonica Group, Arabidopsis thaliana, Chlamydomonas reinhardtii [Najami 2008, Qin 2008, Sukweenadhi 2017, Zhang 2013, Ma 2021, Wu 2019]
- APX2 (isoform); Hordeum vulgare [Bonsager 2010]
- APX3; Solanum lycopersicum, Oryza sativa Japonica Group [Najami 2008, Ma 2021]
- APX4; Solanum lycopersicum, Oryza sativa Japonica Group, Chlamydomonas reinhardtii [Najami 2008, Ma 2021, Wu 2019, Kuo 2020]
- APX5; Solanum lycopersicum, Oryza sativa Japonica Group [Najami 2008, Ma 2021]
- APX6; Solanum lycopersicum, Eutrema salsugineum, Arabidopsis thaliana, Oryza sativa Japonica Group [Najami 2008, Tripathi 2016, Li 2016, Chen 2021, Ma 2021]
- APX7; Solanum lycopersicum, Oryza sativa Japonica Group [Najami 2008, Ma 2021]
- APx8; Oryza sativa, Oryza sativa Japonica Group [Hong 2008, Ma 2021]
- APXS (UniProt); Arabidopsis thaliana [Wu 2019]
- APXS gene name, UniProt; Arabidopsis thaliana [Kameoka 2021]
- APXT (UniProt); Arabidopsis thaliana [Wu 2019]
- APXT gene name, UniProt; Arabidopsis thaliana [Kameoka 2021]
- ascorbate peroxidase; Saccharomyces cerevisiae, Glycine max, Stylosanthes guianensis, Hordeum vulgare, Leishmania major, Cenchrus americanus, Solanum pennellii, Embryophyta, Arabidopsis thaliana, Cyanidioschyzon merolae, Gossypium hirsutum, Populus simonii x Populus pyramidalis, Brassica napus, Euglena gracilis, Dunaliella salina, Pallavicinia lyellii, Musa acuminata, Oryza sativa, Apium graveolens, Dicranum scoparium, Cucumis metulifer, Musa x paradisiaca, Pisum sativum, Rhus chinensis, Leptomonas seymouri, Blastochritidia sp. P57, Crithidia thermophila, Novymonas esmeraldas, Rhynchopus humris, Oryza sativa Japonica Group, Chlamydomonas reinhardtii, Populus trichocarpa, Physcomitrium patens [Meharenna 2008, Badyal 2008, Zhou 2009, Xu 2008, Dolai 2009, Dolai 2008, Reddy 2009, Najami 2008, Kitajima 2008c, Hirooka 2009, Qin 2008, Hu 2009, Liu 2010, Ishikawa 2010, Haghjou 2009, Bonsager 2010, Sajitha Rajan 2010, Xiao 2021, Hartmann 2019, Liu 2019, Onele 2021, Denli 2020, Guo 2020, Hitomi 2020, Yadav 2019]
- ascorbate peroxidase; further papers [Turner 2018, Ma 2019, Skodova-Sverakova 2020, Ma 2021, Wu 2019]
- ascorbate peroxidase 1; Oryza sativa, Arabidopsis thaliana, Solanum lycopersicum, Gossypium hirsutum, Camellia sinensis [Hong 2007, Koussevitzky 2008, Najami 2008, Qin 2008, Kaur 2021, Li 2020]
- ascorbate peroxidase 2; Oryza sativa, Glycine max, Solanum lycopersicum, Gossypium hirsutum [Hong 2007, Shi 2008, Najami 2008, Qin 2008]
- ascorbate peroxidase 3; Oryza sativa, Solanum lycopersicum [Hong 2007, Najami 2008]
- ascorbate peroxidase 4; Oryza sativa, Solanum lycopersicum, Chlamydomonas reinhardtii [Hong 2007, Najami 2008, Kuo 2020]
- ascorbate peroxidase 5; Oryza sativa, Solanum lycopersicum [Hong 2007, Najami 2008]
- ascorbate peroxidase 6; Oryza sativa, Solanum lycopersicum [Hong 2007, Najami 2008]
- ascorbate peroxidase 7; Oryza sativa, Solanum lycopersicum [Hong 2007, Najami 2008]
- ascorbate peroxidase 8; Oryza sativa [Hong 2007, Hong 2008]
- ascorbate peroxidase6; Arabidopsis thaliana [Chen 2021]
- At1g07890; Arabidopsis thaliana [Wu 2019]
- At1g07890 (ordered locus name); Arabidopsis thaliana [Maruta 2012]
- AT1G77490; Arabidopsis thaliana [Wu 2019]
- AT1G77490 gene name, UniProt; Arabidopsis thaliana [Kameoka 2021]
- AT3G09640; Arabidopsis thaliana [Wu 2019]
- AT4G08390; Arabidopsis thaliana [Wu 2019]
- AT4G08390 gene name, UniProt; Arabidopsis thaliana [Kameoka 2021]
- AT4G32320; Arabidopsis thaliana [Wu 2019]
- AT4G35000; Arabidopsis thaliana [Wu 2019]
- AT4G35970; Arabidopsis thaliana [Wu 2019]
- AtAPx08; Arabidopsis thaliana [Chen 2021]
- AtAPX1; Arabidopsis thaliana [Kaur 2021]
- AtAPX2; Arabidopsis thaliana [Wu 2019]
- AtAPX3; Arabidopsis thaliana [Wu 2019]
- AtAPX5; Arabidopsis thaliana [Wu 2019]
- AtAPX6; Arabidopsis thaliana [Wu 2019]
- AtSAPX; Arabidopsis thaliana [Wu 2019]
- AtstAPX; Arabidopsis thaliana [Hirooka 2009]
- AtTAPX; Arabidopsis thaliana [Wu 2019]
- cAPX; Gossypium hirsutum, Cyanidioschyzon merolae [Guo 2020, Hitomi 2020]
- cAPX 2; Glycine max [Shi 2008]
- CmstAPX; Cyanidioschyzon merolae [Hirooka 2009]
- CrAPX4; Chlamydomonas reinhardtii [Kuo 2020]
- CreAPX1; Chlamydomonas reinhardtii [Wu 2019]
- CreAPX2; Chlamydomonas reinhardtii [Wu 2019]
- CreAPX4; Chlamydomonas reinhardtii [Wu 2019]
- CreAPXheme; Chlamydomonas reinhardtii [Wu 2019]
- CsAPX1; Camellia sinensis [Li 2020]
- cytoplasmic ascorbate peroxidase 1; Cenchrus americanus [Reddy 2009]
- cytosolic ascorbate peroxidase; Arabidopsis thaliana, Gossypium hirsutum [Koussevitzky 2008, Guo 2020]
- GhAPX1; Gossypium hirsutum [Li 2007, Guo 2020]
- glyoxysomal APX; Gossypium hirsutum [Qin 2008]
- HvAPX1; Hordeum vulgare [Xu 2008]
- L-ascorbate peroxidase; Riccia fluitans [Burritt 2008]
- L-ascorbate peroxidase 3 (UniProt); Arabidopsis thaliana [Wu 2019]
- L-ascorbate peroxidase 5 (UniProt); Arabidopsis thaliana [Wu 2019]
- L-ascorbate peroxidase 6; Arabidopsis thaliana [Chen 2021]
- L-ascorbate peroxidase 6 (UniProt); Arabidopsis thaliana [Wu 2019]
- L-ascorbate peroxidase, heme-containing; Chlamydomonas reinhardtii [Wu 2019]
- LmAPX; Leishmania major [Yadav 2008, Dolai 2009, Dolai 2008]
- MaAPX1; Musa acuminata [Xiao 2021]
- OsAPx1; Oryza sativa, Oryza sativa Japonica Group [Hong 2007, Wu 2019]
- OsAPx2; Oryza sativa, Oryza sativa Japonica Group [Hong 2007, Wu 2019]
- OsAPx3; Oryza sativa, Oryza sativa Japonica Group [Hong 2007, Wu 2019]
- OsAPx4; Oryza sativa, Oryza sativa Japonica Group [Hong 2007, Wu 2019]
- OsAPx5; Oryza sativa, Oryza sativa Japonica Group [Hong 2007, Wu 2019]
- OsAPx6; Oryza sativa, Oryza sativa Japonica Group [Hong 2007, Wu 2019]
- OsAPx7; Oryza sativa, Oryza sativa Japonica Group [Hong 2007, Wu 2019]
- OsAPx8; Oryza sativa, Oryza sativa Japonica Group [Hong 2007, Hong 2008, Wu 2019]
- OsAPXa; Oryza sativa [Lu 2007b]
- OsAPXb; Oryza sativa [Lu 2007b]
- pAPX; Hordeum vulgare [Xu 2008]
- Pavirv00022559m; Panicum virgatum [Kovacs 2013]
- peroxisomal ascorbate peroxidase; Populus tomentosa [Li 2009]
- PgAPX1; Cenchrus americanus [Reddy 2009]
- PHYPA_001206; Physcomitrium patens [Wu 2019]
- PHYPA_001884; Physcomitrium patens [Wu 2019]
- PHYPA_021776; Physcomitrium patens [Wu 2019]
- PHYPA_024580; Physcomitrium patens [Wu 2019]
- PHYPA_024582; Physcomitrium patens [Wu 2019]
- Potri.002G081900; Populus trichocarpa [Wu 2019]
- Potri.004G174500; Populus trichocarpa [Wu 2019]
- Potri.005G112200; Populus trichocarpa [Wu 2019]
- Potri.005G161900; Populus trichocarpa [Wu 2019]
- Potri.005G179200; Populus trichocarpa [Wu 2019]
- Potri.006G089000; Populus trichocarpa [Wu 2019]
- Potri.006G132200; Populus trichocarpa [Wu 2019]
- Potri.006G254500; Populus trichocarpa [Wu 2019]
- Potri.009G015400; Populus trichocarpa [Wu 2019]
- Potri.009G134100; Populus trichocarpa [Wu 2019]
- Potri.016G084800; Populus trichocarpa [Wu 2019]
- PpAPX; Populus tomentosa [Lu 2007a, Li 2009]
- PpAPX-S; Physcomitrium patens [Wu 2019]
- PpAPX2; Physcomitrium patens [Wu 2019]
- PpAPX2.1; Physcomitrium patens [Wu 2019]
- PpAPX2.2; Physcomitrium patens [Wu 2019]
- PpAPX3; Physcomitrium patens [Wu 2019]
- PpAPX6-related; Physcomitrium patens [Wu 2019]
- PtAPX-S.1; Populus trichocarpa [Wu 2019]
- PtAPX-S.2; Populus trichocarpa [Wu 2019]
- PtAPX-TL29; Populus trichocarpa [Wu 2019]
- PtAPX.3; Populus trichocarpa [Wu 2019]
- PtAPX1.1; Populus trichocarpa [Wu 2019]
- PtAPX1.2; Populus trichocarpa [Wu 2019]
- PtAPX2; Populus trichocarpa [Wu 2019]
- PtAPX3; Populus trichocarpa [Wu 2019]
- PtAPX5; Populus trichocarpa [Wu 2019]
- PtAPX5-like; Populus trichocarpa [Wu 2019]
- PtAPX6 related; Populus trichocarpa [Wu 2019]
- PtotAPX; Populus tomentosa [Li 2021]
- RcAPX; Rhus chinensis [Ma 2019]
- sAPX; Arabidopsis thaliana [Kangasjaervi 2008, Kameoka 2021]
- stromal APX; Gossypium hirsutum [Qin 2008]
- stromal ascorbate peroxidase; Arabidopsis thaliana, Cyanidioschyzon merolae [Kangasjaervi 2008, Hirooka 2009]
- stromal ascorbate peroxidases; Arabidopsis thaliana [Kameoka 2021]
- TaAPX; Triticum aestivum [Danna 2003]
- tAPX; Arabidopsis thaliana [Kangasjaervi 2008, Kameoka 2021]
- thylakoid ascorbate peroxidase; Populus tomentosa [Li 2021]
- thylakoid membrane-bound ascorbate peroxidases; Arabidopsis thaliana [Kameoka 2021]
- thylakoid-bound ascorbate peroxidase; Arabidopsis thaliana [Kangasjaervi 2008]

References:
[Danna 2003] Danna, C.H.; Bartoli, C.G.; Sacco, F.; Ingala, L.R.; Santa-Maria, G.E.; Guiamet, J.J.; Ugalde, R.A. Thylakoid-bound ascorbate peroxidase mutant exhibits impaired electron transport and photosynthetic activity (2003), Plant Physiol., 132, 2116-2125.
[Sharma 2004] Sharma, P.; Dubey, R.S. Ascorbate peroxidase from rice seedlings: properties of enzyme isoforms, effects of stresses and protective roles of osmolytes (2004), Plant Sci., 167, 541-550.
[Kangasjaervi 2008] Kangasjaervi, S.; Lepistoe, A.; Haennikaeinen, K.; Piippo, M.; Luomala, E.M.; Aro, E.M.; Rintamaeki, E. Diverse roles for chloroplast stromal and thylakoid-bound ascorbate peroxidases in plant stress responses (2008), Biochem. J., 412, 275-285.
[Yadav 2008] Yadav, R.K.; Dolai, S.; Pal, S.; Adak, S. Role of tryptophan-208 residue in cytochrome c oxidation by ascorbate peroxidase from Leishmania major-kinetic studies on Trp208Phe mutant and wild type enzyme (2008), Biochim. Biophys. Acta, 1784, 863-871.
[Kitajima 2008b] Kitajima, S.; Kurioka, M.; Yoshimoto, T.; Shindo, M.; Kanaori, K.; Tajima, K.; Oda, K. A cysteine residue near the propionate side chain of heme is the radical site in ascorbate peroxidase (2008), FEBS J., 275, 470-480.
[Hong 2007] Hong, C.Y.; Hsu, Y.T.; Tsai, Y.C.; Kao, C.H. Expression of ascorbate peroxidase 8 in roots of rice (Oryza sativa L.) seedlings in response to NaCl (2007), J. Exp. Bot., 58, 3273-3283.
[Lu 2007a] Lu, H.; Han, R.L.; Jiang, X.N. Heterologous expression and characterization of a proxidomal ascorbate peroxidase from Populus tomentosa (2007), Mol. Biol. Rep., 36, 21-27.
[Li 2007] Li, H.B.; Qin, Y.M.; Pang, Y.; Song, W.Q.; Mei, W.Q.; Zhu, Y.X. A cotton ascorbate peroxidase is involved in hydrogen peroxide homeostasis during fibre cell development (2007), New Phytol., 175, 462-471.
[Chagas 2008] Chagas, R.M.; Silveira, J.A.; Ribeiro, R.V.; Vitorello, V.A.; Carrer, H. Photochemical damage and comparative performance of superoxide dismutase and ascorbate peroxidase in sugarcane leaves exposed to paraquat-induced oxidative stress (2008), Pestic. Biochem. Physiol., 90, 181-188.
[Shi 2008] Shi, F.; Yamamoto, R.; Shimamura, S.; Hiraga, S.; Nakayama, N.; Nakamura, T.; Yukawa, K.; Hachinohe, M.; Matsumoto, H.; Komatsu, S. Cytosolic ascorbate peroxidase 2 (cAPX 2) is involved in the soybean response to flooding (2008), Phytochemistry, 69, 1295-1303.
[Lu 2007b] Lu, Z.; Liu, D.; Liu, S. Two rice cytosolic ascorbate peroxidases differentially improve salt tolerance in transgenic Arabidopsis (2007), Plant Cell Rep., 26, 1909-1917.
[Kavitha 2008] Kavitha, K.; Venkataraman, G.; Parida, A. An oxidative and salinity stress induced peroxisomal ascorbate peroxidase from Avicennia marina: Molecular and functional characterization (2008), Plant Physiol. Biochem., 46, 794-804.
[Burritt 2008] Burritt, D.J. The polycyclic aromatic hydrocarbon phenanthrene causes oxidative stress and alters polyamine metabolism in the aquatic liverwort Riccia fluitans L (2008), Plant Cell Environ., 31, 1416-1431.
[Meharenna 2008] Meharenna, Y.T.; Oertel, P.; Bhaskar, B.; Poulos, T.L. Engineering ascorbate peroxidase activity into cytochrome c peroxidase (2008), Biochemistry, 47, 10324-10332.
[Badyal 2008] Badyal, S.K.; Metcalfe, C.L.; Basran, J.; Efimov, I.; Moody, P.C.; Raven, E.L. Iron oxidation state modulates active site structure in a heme peroxidase (2008), Biochemistry, 47, 4403-4409.
[Zhou 2009] Zhou, B.; Guo, Z. Calcium is involved in the abscisic acid-induced ascorbate peroxidase, superoxide dismutase and chilling resistance in Stylosanthes guianensis (2009), Biol. Plant., 53, 63-68.
[Xu 2008] Xu, W.; Shi, W.; Liu, F.; Ueda, A.; Takabe, T. Enhanced zinc and cadmium tolerance and accumulation in transgenic Arabidopsis plants constitutively overexpressing a barley gene (HvAPX1) that encodes a peroxisomal ascorbate peroxidase (2008), Botany, 86, 567-575.
[Dolai 2009] Dolai, S.; Yadav, R.K.; Pal, S.; Adak, S. Overexpression of mitochondrial Leishmania major ascorbate peroxidase shows enhanced tolerance to oxidative stress-induced programmed cell death and protein damage (2009), Eukaryot. Cell, 8, 1721-1731.
[Dolai 2008] Dolai, S.; Yadav, R.K.; Pal, S.; Adak, S. Leishmania major ascorbate peroxidase overexpression protects cells against reactive oxygen species-mediated cardiolipin oxidation (2008), Free Radic. Biol. Med., 45, 1520-1529.
[Koussevitzky 2008] Koussevitzky, S.; Suzuki, N.; Huntington, S.; Armijo, L.; Sha, W.; Cortes, D.; Shulaev, V.; Mittler, R. Ascorbate peroxidase 1 plays a key role in the response of Arabidopsis thaliana to stress combination (2008), J. Biol. Chem., 283, 34197-34203.
[Reddy 2009] Reddy, R.A.; Kumar, B.; Reddy, P.S.; Mishra, R.N.; Mahanty, S.; Kaul, T.; Nair, S.; Sopory, S.K.; Reddy, M.K. Molecular cloning and characterization of genes encoding Pennisetum glaucum ascorbate peroxidase and heat-shock factor: interlinking oxidative and heat-stress responses (2009), J. Plant Physiol., 166, 1646-1659.
[Najami 2008] Najami, N.; Janda, T.; Barriah, W.; Kayam, G.; Tal, M.; Guy, M.; Volokita, M. Ascorbate peroxidase gene family in tomato: Its identification and characterization (2008), Mol. Genet. Genomics, 279, 171-182.
[Kitajima 2008c] Kitajima, S. Hydrogen peroxide-mediated inactivation of two chloroplastic peroxidases, ascorbate peroxidase and 2-cys peroxiredoxin (2008), Photochem. Photobiol., 84, 1404-1409.
[Li 2009] Li, Y.; Hai, R.; Du, X.; Jiang, X.; Lu, H. Over-expression of a Populus peroxisomal ascorbate peroxidase (PpAPX) gene in tobacco plants enhances stress tolerance (2009), Plant Breed., 128, 404-410.
[Hirooka 2009] Hirooka, S.; Misumi, O.; Yoshida, M.; Mori, T.; Nishida, K.; Yagisawa, F.; Yoshida, Y.; Fujiwara, T.; Kuroiwa, H.; Kuroiwa, T. Expression of the Cyanidioschyzon merolae stromal ascorbate peroxidase in Arabidopsis thaliana enhances thermotolerance (2009), Plant Cell Rep., 28, 1881-1893.
[Qin 2008] Qin, Y.M.; Hu, C.Y.; Zhu, Y.X. The ascorbate peroxidase regulated by H(2)O(2) and ethylene is involved in cotton fiber cell elongation by modulating ROS homeostasis (2008), Plant Signal. Behav., 3, 194-196.
[Hong 2008] Hong, C.Y.; Kao, C.H. NaCl-induced expression of ascorbate peroxidase 8 in roots of rice (Oryza sativa L.) seedlings is not associated with osmotic component (2008), Plant Signal. Behav., 3, 199-201.
[Hu 2009] Hu, Z.; Shen, Y.; Shen, F.; Su, X. Effects of feeding Clostera anachoreta on hydrogen peroxide accumulation and activities of peroxidase, catalase, and ascorbate peroxidase in Populus simonii × P. pyramidalis Opera 8277 leaves (2009), Acta Physiol. Plant., 2009, 1-8.
[Liu 2010] Liu, Z.; Yue, Y.; Xiang, J.; Wang, J.; Wu, J.; Li, X.; Yang, Y. Isolation of an ascorbate peroxidase in Brassica napus and analysis of its specific interaction with ATP6 (2010), Afr. J. Biotechnol., 9, 2050-2055.
[Ishikawa 2010] Ishikawa, T.; Tajima, N.; Nishikawa, H.; Gao, Y.; Rapolu, M.; Shibata, H.; Sawa, Y.; Shigeoka, S. Euglena gracilis ascorbate peroxidase forms an intramolecular dimeric structure: its unique molecular characterization (2010), Biochem. J., 426, 125-134.
[Haghjou 2009] Haghjou, M.M.; Shariati, M.; Smirnoff, N. The effect of acute high light and low temperature stresses on the ascorbate-glutathione cycle and superoxide dismutase activity in two Dunaliella salina strains (2009), Physiol. Plant., 135, 272-280.
[Bonsager 2010] Bonsager, B.C.; Shahpiri, A.; Finnie, C.; Svensson, B. Proteomic and activity profiles of ascorbate-glutathione cycle enzymes in germinating barley embryo (2010), Phytochemistry, 71, 1650-1656.
[Sajitha Rajan 2010] Sajitha Rajan, S.; Murugan, K. Purification and kinetic characterization of the liverwort Pallavicinia lyelli (Hook.) S. Gray. cytosolic ascorbate peroxidase (2010), Plant Physiol. Biochem., 48, 758-763.
[Maruta 2012] Maruta, T.; Inoue, T.; Noshi, M.; Tamoi, M.; Yabuta, Y.; Yoshimura, K.; Ishikawa, T.; Shigeoka, S. Cytosolic ascorbate peroxidase 1 protects organelles against oxidative stress by wounding- and jasmonate-induced H2O2 in Arabidopsis plants (2012), Biochim. Biophys. Acta, 1820, 1901-1907.
[Bhatt 2013] Bhatt, D.; Saxena, S.C.; Jain, S.; Dobriyal, A.K.; Majee, M.; Arora, S. Cloning, expression and functional validation of drought inducible ascorbate peroxidase (Ec-apx1) from Eleusine coracana (2013), Mol. Biol. Rep., 40, 1155-1165.
[Kovacs 2013] Kovacs, F.A.; Sarath, G.; Woodworth, K.; Twigg, P.; Tobias, C.M. Abolishing activity against ascorbate in a cytosolic ascorbate peroxidase from switchgrass (2013), Phytochemistry, 94, 45-52.
[Kumar 2014] Kumar, A.; Das, S.; Purkait, B.; Sardar, A.H.; Ghosh, A.K.; Dikhit, M.R.; Abhishek, K.; Das, P. Ascorbate peroxidase, a key molecule regulating amphotericin B resistance in clinical isolates of Leishmania donovani (2014), Antimicrob. Agents Chemother., 58, 6172-6184 .
[Hwang 2016] Hwang, J.; Espenshade, P.J. Proximity-dependent biotin labelling in yeast using the engineered ascorbate peroxidase APEX2 (2016), Biochem. J., 473, 2463-2469 .
[Tripathi 2016] Tripathi, K.; Pandey, S.; Malik, M.; Sathelly, K.; Kaul, T. Molecular model of thylakoid membrane bound (SlAPX6) ascorbate peroxidase from Solanum lycopersicum (2016), Bioinformation, 12, 44-47 .
[Singh 2014] Singh, I.; Shah, K. Evidences for structural basis of altered ascorbate peroxidase activity in cadmium-stressed rice plants exposed to jasmonate (2014), Biometals, 27, 247-263 .
[Zhang 2015] Zhang, M.; Gong, M.; Yang, Y.; Li, X.; Wang, H.; Zou, Z. Improvement on the thermal stability and activity of plant cytosolic ascorbate peroxidase 1 by tailing hyper-acidic fusion partners (2015), Biotechnol. Lett., 37, 891-898 .
[Chen 2015a] Chen, Y.; Cai, J.; Yang, F.; Zhou, B.; Zhou, L. Ascorbate peroxidase from Jatropha curcas enhances salt tolerance in transgenic Arabidopsis (2015), Genet. Mol. Res., 14, 4838-4889 .
[Sukweenadhi 2017] Sukweenadhi, J.; Kim, Y.; Rahimi, S.; Silva, J.; Myagmarjav, D.; Kwon, W.; Yang, D. Overexpression of a cytosolic ascorbate peroxidase from Panax ginseng enhanced salt tolerance in Arabidopsis thaliana (2017), Plant Cell Tissue Organ Cult., 129, 337-350 .
[Li 2016] Li, Z.; Zhang, J.; Li, J.; Li, H.; Zhang, G. The functional and regulatory mechanisms of the Thellungiella salsuginea ascorbate peroxidase 6 (TsAPX6) in response to salinity and water deficit stresses (2016), PLoS ONE, 11, e0154042 .
[Zhang 2013] Zhang, Z.; Zhang, Q.; Wu, J.; Zheng, X.; Zheng, S.; Sun, X.; Qiu, Q.; Lu, T. Gene knockout study reveals that cytosolic ascorbate peroxidase 2(OsAPX2) plays a critical role in growth and reproduction in rice under drought, salt and cold stresses (2013), PLoS ONE, 8, e57472 .
[Chen 2015b] Chen, C.L.; Hu, Y.; Udeshi, N.D.; Lau, T.Y.; Wirtz-Peitz, F.; He, L.; Ting, A.Y.; Carr, S.A.; Perrimon, N. Proteomic mapping in live Drosophila tissues using an engineered ascorbate peroxidase (2015), Proc. Natl. Acad. Sci. USA, 112, 12093-12098 .
[Hugo 2017] Hugo, M.; Martinez, A.; Trujillo, M.; Estrada, D.; Mastrogiovanni, M.; Linares, E.; Augusto, O.; Issoglio, F.; Zeida, A.; Estrin, D.A.; Heijnen, H.F.; Piacenza, L.; Radi, R. Kinetics, subcellular localization, and contribution to parasite virulence of a Trypanosoma cruzi hybrid type A heme peroxidase (TcAPx-CcP) (2017), Proc. Natl. Acad. Sci. USA, 114, E1326-E1335 .
[Xiao 2021] Xiao, L.; Jiang, G.; Yan, H.; Lai, H.; Su, X.; Jiang, Y.; Duan, X. Methionine sulfoxide reductase B regulates the activity of ascorbate peroxidase of banana fruit (2021), Antioxidants (Basel), 10, 310 .
[Hartmann 2019] Hartmann, J.; Asch, F. Extraction, storage duration, and storage temperature affect the activity of ascorbate peroxidase, glutathione reductase, and superoxide dismutase in rice tissue (2019), Biology, 8, 70 .
[Liu 2019] Liu, J.X.; Feng, K.; Duan, A.Q.; Li, H.; Yang, Q.Q.; Xu, Z.S.; Xiong, A.S. Isolation, purification and characterization of an ascorbate peroxidase from celery and overexpression of the AgAPX1 gene enhanced ascorbate content and drought tolerance in Arabidopsis (2019), BMC Plant Biol., 19, 488 .
[Onele 2021] Onele, A.; Chasov, A.; Viktorova, L.; Minibayeva, F.; Beckett, R. Characterization and expression analysis of ascorbate peroxidase from the moss Dicranum scoparium during abiotic stresses (2021), Bryologist, 124, 68-84 .
[Denli 2020] Denli, Z.; Dogru, M.; Arabaci, G. Extraction, characterization and inhibition sensitivity of ascorbate peroxidase from kiwano (Cucumis metuliferus) (2020), Fresenius Environ. Bull., 29, 1516-1521 .
[Guo 2020] Guo, K.; Li, Z.; Tian, H.; Du, X.; Liu, Z.; Huang, H.; Wang, P.; Ye, Z.; Zhang, X.; Tu, L. Cytosolic ascorbate peroxidases plays a critical role in photosynthesis by modulating reactive oxygen species level in stomatal guard cell (2020), Front. Plant Sci., 11, 0000 .
[Kaur 2021] Kaur, S.; Prakash, P.; Bak, D.H.; Hong, S.H.; Cho, C.; Chung, M.S.; Kim, J.H.; Lee, S.; Bai, H.W.; Lee, S.Y.; Chung, B.Y.; Lee, S.S. Regulation of dual activity of ascorbate peroxidase 1 from Arabidopsis thaliana by conformational changes and posttranslational modifications (2021), Front. Plant Sci., 12, 678111 .
[Hitomi 2020] Hitomi, S.; Kokabu, S.; Matsumoto, K.; Shoji, Y.; Ujihara, I.; Ono, K. Expression of ascorbate peroxidase derived from Cyanidioschyzon merolae in mammalian cells (2020), In Vivo, 34, 2437-2441 .
[Yadav 2019] Yadav, K.S.; Yadav, P.; Sharma, S.; Khare, S.K. Role of Musa paradisiaca ascorbate peroxidase in the transformation of methyl phenyl sulfide to its sulfoxide (2019), Int. J. Biol. Macromol., 122, 962-968 .
[Li 2021] Li, C.; Liu, Y.; Liu, X.; Mai, K.K.K.; Li, J.; Guo, X.; Zhang, C.; Li, H.; Kang, B.H.; Hwang, I.; Lu, H. Chloroplast thylakoid ascorbate peroxidase PtotAPX plays a key role in chloroplast development by decreasing hydrogen peroxide in Populus tomentosa (2021), J. Exp. Bot., 72, 4333-4354 .
[Turner 2018] Turner, D.D.; Lad, L.; Kwon, H.; Basran, J.; Carr, K.H.; Moody, P.C.E.; Raven, E.L. The role of Ala134 in controlling substrate binding and reactivity in ascorbate peroxidase (2018), J. Inorg. Biochem., 180, 230-234 .
[Ma 2019] Ma, W.; Yang, Y. Cloning, expression and purification of an ascorbate peroxidase gene from Rhus chinensis (2019), J. Plant Biochem. Biotechnol., 28, 223-229 .
[Skodova-Sverakova 2020] Skodova-Sverakova, I.; Zahonova, K.; Buckova, B.; Fuessy, Z.; Yurchenko, V.; Lukes, J. Catalase and ascorbate peroxidase in Euglenozoan protists (2020), Pathogens, 9, 317 .
[Kameoka 2021] Kameoka, T.; Okayasu, T.; Kikuraku, K.; Ogawa, T.; Sawa, Y.; Yamamoto, H.; Ishikawa, T.; Maruta, T. Cooperation of chloroplast ascorbate peroxidases and proton gradient regulation 5 is critical for protecting Arabidopsis plants from photo-oxidative stress (2021), Plant J., 107, 876-892 .
[Chen 2021] Chen, C.; Galon, Y.; Rahmati Ishka, M.; Malihi, S.; Shimanovsky, V.; Twito, S.; Rath, A.; Vatamaniuk, O.K.; Miller, G. Ascrobate peroxidase6 delays the onset of age-dependent leaf senescence (2021), Plant Physiol., 185, 441-456 .
[Li 2020] Li, H.; Liu, J.X.; Wang, Y.; Zhuang, J. The ascorbate peroxidase 1 regulates ascorbic acid metabolism in fresh-cut leaves of tea plant during postharvest storage under light/dark conditions (2020), Plant Sci., 296, 110500 .
[Ma 2021] Ma, Y.; Ren, X.; Liang, C. Exogenous Ca2+ enhances antioxidant defense in rice to simulated acid rain by regulating ascorbate peroxidase and glutathione reductase (2021), Planta, 254, 41 .
[Wu 2019] Wu, B.; Wang, B. Comparative analysis of ascorbate peroxidases (APXs) from selected plants with a special focus on Oryza sativa employing public databases (2019), PLoS ONE, 14, e0226543 .
[Kuo 2020] Kuo, E.Y.; Cai, M.S.; Lee, T.M. Ascorbate peroxidase 4 plays a role in the tolerance of Chlamydomonas reinhardtii to photo-oxidative stress (2020), Sci. Rep., 10, 13287 .